Compound: Asukamycin
KEGG compound C12099

Properties:
Formula: C31H34N2O7
Exact mass: 546.2366
Mol weight: 546.61

Classification:
Lipids > FA  Fatty acyls > FA08 Fatty amides > FA0802 N-acyl amines

Cross-references:
CAS: 61116-33-4
PubChem: 14246
LIPIDMAPS: LMFA08020166
KNApSAcK: C00018105
NIKKAJI: J73.665A
